Target: H3Y2
Organism: Homo sapiens
Identifier: P0DPK5
Protein name: Histone H3.X

Regulation collected from pathway and interaction resources:
- ATXN7+ATXN7L3+ENY2+KAT2A+KAT2B+SGF29+SUPT20H+SUPT3H+SUPT7L+TADA1+TADA2B+TADA3+TAF10+TAF12+TAF1A+TAF2+TAF5L+TAF6L+TAF8+TAF9+TRRAP+USP22 complex inhibits H3Y2 [SIGNOR; PMID 34811519]
- HDAC1+MORF4L1+PHF12+SIN3B complex inhibits H3Y2 [SIGNOR; PMID 21041488]
- KAT2A (Histone acetyltransferase KAT2A) inhibits H3Y2 [SIGNOR; PMID 34811519]
- KAT2B (Histone acetyltransferase KAT2B) inhibits H3Y2 [SIGNOR; PMID 34811519]
- SLBP (Histone RNA hairpin-binding protein) activates H3Y2 [SIGNOR; PMID 19155325]
- Acetylation at Lys10 by KAT2A [SIGNOR; PMID 34811519]; TAF10 [SIGNOR; PMID 34811519]; SUPT3H [SIGNOR; PMID 34811519]; ATXN7L3 [SIGNOR; PMID 34811519]; TADA2B [SIGNOR; PMID 34811519]; USP22 [SIGNOR; PMID 34811519]; SUPT7L [SIGNOR; PMID 34811519]; TAF1A [SIGNOR; PMID 34811519]; TAF8 [SIGNOR; PMID 34811519]; TAF6L [SIGNOR; PMID 34811519]; TAF5L [SIGNOR; PMID 34811519]; TADA3 [SIGNOR; PMID 34811519]; KAT2B [SIGNOR; PMID 34811519]; ENY2 [SIGNOR; PMID 34811519]; TRRAP [SIGNOR; PMID 34811519]; ATXN7 [SIGNOR; PMID 34811519]; TAF2 [SIGNOR; PMID 34811519]; TAF12 [SIGNOR; PMID 34811519]; TAF9 [SIGNOR; PMID 34811519]; TADA1 [SIGNOR; PMID 34811519]; SGF29 [SIGNOR; PMID 34811519]; SUPT20H [SIGNOR; PMID 34811519]

Intercellular roles and location: intracellular